Gaspari2019 - iEG158_mpn genome-scale metabolic model of Mycoplasma pneumoniae strain M129 (BioModels MODEL1912060001): Reactions with no subsystem (part 1 of 2)
Organism: Mycoplasmoides pneumoniae M129
278 reactions and 121 genes.

1. L-xylulose 5-phosphate 3-epimerase (X5PL3E), EC 5.-.-.-, 5.1.3.22
   L-Ribulose 5-phosphate <=> L-Xylulose 5-phosphate  (cytosol)
   Genes: MPN492

2. Adenine phosphoribosyltransferase (ADTP)
   AMP + Diphosphate <=> Adenine + 5-Phospho-alpha-D-ribose 1-diphosphate  (cytosol)
   Genes: MPN395

3. Purine-nucleoside phosphorylase (Adenosine) (PUNP1), EC 2.4.2.1
   Adenosine + 2 H+ + Phosphate <=> Adenine + Alpha-D-Ribose 1-phosphate  (cytosol)
   Genes: MPN062

4. Purine-nucleoside phosphorylase (Deoxyadenosine) (PUNP2), EC 2.4.2.1
   Deoxyadenosine + Phosphate <=> 2-Deoxy-D-ribose 1-phosphate + Adenine  (cytosol)
   Genes: MPN062

5. Phosphopentomutase 2 (deoxyribose) (PPM2), EC 5.4.2.7
   2-Deoxy-D-ribose 1-phosphate <=> 2-Deoxy-D-ribose 5-phosphate  (cytosol)
   Genes: MPN066

6. Deoxyribose-phosphate aldolase (DRPA), EC 4.1.2.4
   2-Deoxy-D-ribose 5-phosphate => Acetaldehyde + Glyceraldehyde 3-phosphate  (cytosol)
   Genes: MPN063

7. Acetaldehyde dehydrogenase (acetylating) (ACALD), EC 1.2.1.10
   Acetaldehyde + CoA + NAD+ <=> Acetyl-CoA + H+ + NADH  (cytosol)
   Genes: MPN564

8. Phosphotransacetylase (PTAr), EC 2.3.1.8
   Acetyl-CoA + Phosphate <=> Acetyl phosphate + CoA  (cytosol)
   Genes: MPN428

9. Acetate kinase (ACKr), EC 2.7.2.1, 2.7.2.15
   Acetate + ATP <=> Acetyl phosphate + ADP  (cytosol)
   Genes: MPN533

10. Acetyl-CoA:dihydrolipoamide S-acetyltransferase (RR01487)
   Acetyl-CoA + Dihydrolipoamide C8H17NOS2 <=> S-Acetyldihydrolipoamide + CoA  (cytosol)
   Genes: MPN391

11. Glyceraldehyde-3-phosphate dehydrogenase (phosphorylating) (GAPDHi)
   Glyceraldehyde 3-phosphate + NAD+ + Phosphate <=> 3-Phospho-D-glycerol phosphate + H+ + NADH  (cytosol)
   Genes: MPN430

12. dGTP:3-phospho-D-glycerate 1-phosphotransferase (RR09796)
   3-Phospho-D-glycerate + DGTP <=> 3-Phospho-D-glycerol phosphate + DGDP  (cytosol)
   Genes: MPN429

13. dATP:3-phospho-D-glycerate 1-phosphotransferase (RR09795)
   3-Phospho-D-glycerate + DATP <=> 3-Phospho-D-glycerol phosphate + DADP  (cytosol)
   Genes: MPN429

14. Phosphoglycerate kinase (PGK), EC 2.7.2.3
   3-Phospho-D-glycerol phosphate + ADP => 3-Phospho-D-glycerate + ATP  (cytosol)
   Genes: MPN429

15. Phosphoglycerate mutase (PGM_1)
   D-Glycerate 2-phosphate <=> 3-Phospho-D-glycerate  (cytosol)
   Genes: MPN628

16. GTP:3-phospho-D-glycerate 1-phosphotransferase (RR03680)
   3-Phospho-D-glycerate + GTP <=> 3-Phospho-D-glycerol phosphate + GDP  (cytosol)
   Genes: MPN429

17. Deoxyadenylate kinase (DADK), EC 2.7.4.11, 2.7.4.13, 2.7.4.3
   ATP + DAMP <=> ADP + DADP  (cytosol)
   Genes: MPN185

18. dATP:pyruvate 2-O-phosphotransferase (DAPOP), EC 2.7.1.40
   DADP + H+ + Phosphoenolpyruvate => DATP + Pyruvate  (cytosol)
   Genes: MPN303

19. DNA synthesis (Mpn) (IR09861)
   140 ATP + 30 DATP + 20 DCTP + 20 DGTP + 30 DTTP + 140 H2O => 140 ADP + DNA + 140 H+ + 140 Phosphate + 100 Diphosphate  (cytosol)
   Genes: MPN034 and MPN378

20. DNA methylierung (Mpn) (IR09863)
   S-Adenosyl-L-methionine + DNA => S-Adenosyl-L-homocysteine + DNA 5-methylcytosine  (cytosol)
   Genes: MPN108

21. Adenosylhomocysteinase (AHCi), EC 3.3.1.1
   S-Adenosyl-L-homocysteine + H2O => Adenosine + L-Homocysteine  (cytosol)

22. pfk_dATP
   DATP + D-Fructose 6-phosphate => DADP + D-Fructose 1,6-bisphosphate + H+  (cytosol)
   Genes: MPN302

23. Fructose-bisphosphate aldolase (FBA), EC 4.1.2.13
   D-Fructose 1,6-bisphosphate <=> Dihydroxyacetone phosphate + Glyceraldehyde 3-phosphate  (cytosol)
   Genes: MPN025

24. Glycerol-3-phosphate oxidase (G3PO), EC 1.1.3.21
   Glycerol 3-phosphate + O2 <=> Dihydroxyacetone phosphate + Hydrogen peroxide  (cytosol)
   Genes: MPN051

25. Triose-phosphate isomerase (TPI), EC 5.3.1.1
   Glyceraldehyde 3-phosphate <=> Dihydroxyacetone phosphate  (cytosol)
   Genes: MPN629

26. Alkaline phosphatase (ALKP), EC 3.1.3, 3.1.3.1, 3.1.3.2
   Dihydroxyacetone phosphate + H2O <=> Dihydroxyacetone + Phosphate  (cytosol)

27. Transaldolase (TALA), EC 2.2.1.2
   Glyceraldehyde 3-phosphate + Sedoheptulose 7-phosphate <=> D-Erythrose 4-phosphate + D-Fructose 6-phosphate  (cytosol)

28. Transketolase (TKT2), EC 2.2.1.1
   D-Fructose 6-phosphate + Glyceraldehyde 3-phosphate <=> D-Erythrose 4-phosphate + D-Xylulose 5-phosphate  (cytosol)
   Genes: MPN082

29. Sedoheptulose-7-phosphate:D-glyceraldehyde-3-phosphate glycolaldehyde transferase (RR03769)
   Glyceraldehyde 3-phosphate + Sedoheptulose 7-phosphate <=> Alpha-D-Ribose 5-phosphate + D-Xylulose 5-phosphate  (cytosol)
   Genes: MPN082

30. D-Ribose 1,5-phosphomutase (RR00682)
   Alpha-D-Ribose 1-phosphate <=> Alpha-D-Ribose 5-phosphate  (cytosol)
   Genes: MPN066

31. D-Ribose-5-phosphate ketol-isomerase (RR00681)
   Alpha-D-Ribose 5-phosphate <=> D-Ribulose 5-phosphate  (cytosol)
   Genes: MPN595

32. Ribulose 5-phosphate 3-epimerase (RPE), EC 5.1.3.1
   D-Ribulose 5-phosphate <=> D-Xylulose 5-phosphate  (cytosol)
   Genes: MPN251

33. L-ribulose-phosphate 4-epimerase (RBP4E), EC 5.1.3.4
   L-Ribulose 5-phosphate <=> D-Xylulose 5-phosphate  (cytosol)
   Genes: MPN498

34. ATP:D-ribose-5-phosphate diphosphotransferase (IR00674)
   ATP + Alpha-D-Ribose 5-phosphate => AMP + H+ + 5-Phospho-alpha-D-ribose 1-diphosphate  (cytosol)
   Genes: MPN073

35. Guanine phosphoribosyltransferase (GUAPRT), EC 2.4.2.22, 2.4.2.7, 2.4.2.8
   GMP + Diphosphate <=> Guanine + 5-Phospho-alpha-D-ribose 1-diphosphate  (cytosol)
   Genes: MPN672

36. Purine-nucleoside phosphorylase (Deoxyguanosine) (PUNP4), EC 2.4.2.1, 2.4.2.4
   Deoxyguanosine + Phosphate <=> 2-Deoxy-D-ribose 1-phosphate + Guanine  (cytosol)
   Genes: MPN062

37. Thymidine phosphorylase (TMDPP), EC 2.4.2.2, 2.4.2.4
   Phosphate + Thymidine <=> 2-Deoxy-D-ribose 1-phosphate + Thymine  (cytosol)
   Genes: MPN064

38. Deoxyuridine phosphorylase (DURIPP), EC 2.4.2.1, 2.4.2.2, 2.4.2.3
   Deoxyuridine + Phosphate <=> 2-Deoxy-D-ribose 1-phosphate + Uracil  (cytosol)
   Genes: MPN064

39. Pyrimidine-nucleoside phosphorylase (uracil) (PYNP2r), EC 2.4.2.2, 2.4.2.3
   2 H+ + Phosphate + Uridine <=> Alpha-D-Ribose 1-phosphate + Uracil  (cytosol)
   Genes: MPN064

40. Purine-nucleoside phosphorylase (Guanosine) (PUNP3), EC 2.4.2.1, 2.4.2.15
   Guanosine + 2 H+ + Phosphate <=> Guanine + Alpha-D-Ribose 1-phosphate  (cytosol)
   Genes: MPN062

41. Nicotinate D-ribonucleotide:pyrophosphate phosphoribosyltransferase (RR00952)
   Nicotinate D-ribonucleotide + Diphosphate <=> H+ + Nicotinate + 5-Phospho-alpha-D-ribose 1-diphosphate  (cytosol)
   Genes: MPN047

42. Mannitol-1-phosphate 5-dehydrogenase (M1PD), EC 1.1.1.17
   D-Mannitol 1-phosphate + NAD+ <=> D-Fructose 6-phosphate + H+ + NADH  (cytosol)
   Genes: MPN652

43. D-mannose-6-phosphate aldose-ketose-isomerase (MPAKI), EC 5.3.1.8
   D-Mannose 6-phosphate <=> D-Fructose 6-phosphate  (cytosol)

44. Glucose-6-phosphate isomerase (g6p-A) (PGIA), EC 5.3.1.9
   D-Glucose 6-phosphate <=> D-Fructose 6-phosphate  (cytosol)
   Genes: MPN250

45. Phosphofructokinase (PFK), EC 2.7.1.11
   ATP + D-Fructose 6-phosphate => ADP + D-Fructose 1,6-bisphosphate + H+  (cytosol)
   Genes: MPN302

46. UTP:D-fructose-6-phosphate 1-phosphotransferase EC:2.7.1.11 (r0191)
   D-Fructose 6-phosphate + UTP <=> D-Fructose 1,6-bisphosphate + H+ + UDP  (cytosol)
   Genes: MPN302

47. pfk_GTP
   D-Fructose 6-phosphate + GTP => D-Fructose 1,6-bisphosphate + GDP + H+  (cytosol)
   Genes: MPN302

48. pfk_ITP
   D-Fructose 6-phosphate + ITP C10H11N4O14P3 => D-Fructose 1,6-bisphosphate + H+ + IDP C10H11N4O11P2  (cytosol)
   Genes: MPN302

49. Adentylate kinase (ITP) (ADK4)
   AMP + ITP C10H11N4O14P3 <=> ADP + IDP C10H11N4O11P2  (cytosol)
   Genes: unknown gene

50. Pyruvate kinase(5) (PYK5), EC 2.7.1.40
   H+ + IDP C10H11N4O11P2 + Phosphoenolpyruvate => ITP C10H11N4O14P3 + Pyruvate  (cytosol)
   Genes: MPN303

51. L-lactate dehydrogenase (LDH_L), EC 1.1.1.27
   L-lactate + NAD+ <=> H+ + NADH + Pyruvate  (cytosol)
   Genes: MPN674

52. Pyruvate:lipoamide 2-oxidoreductase(decarboxylating andacceptor-acetylating) (IR00932)
   H+ + Lipoamide C8H15NOS2 + Pyruvate => S-Acetyldihydrolipoamide + CO2  (cytosol)
   Genes: MPN392 and MPN393

53. Deoxyguanylate kinase (dGMP:ATP) (DGK1), EC 2.7.4.12, 2.7.4.13, 2.7.4.8
   ATP + DGMP <=> ADP + DGDP  (cytosol)
   Genes: MPN246

54. DGTP:pyruvate 2-O-phosphotransferase, Cytosol (AGPOP), EC 2.7.1.40
   DGDP + H+ + Phosphoenolpyruvate => DGTP + Pyruvate  (cytosol)
   Genes: MPN303

55. L-ascorbate 6-phosphate lactonase (ASCBPL), EC 3.1.1, 3.1.1.-
   L-ascorbate-6-phosphate + H2O <=> 3-keto-L-gulonate-6-phosphate + 3 H+  (cytosol)
   Genes: MPN497

56. 3-keto-L-gulonate 6-phosphate decarboxylase (KG6PDC), EC 4.1.1.85
   3-keto-L-gulonate-6-phosphate + H+ => CO2 + L-Xylulose 5-phosphate  (cytosol)
   Genes: MPN493

57. Deoxyadenosine kinase (DADNK), EC 2.7.1.145, 2.7.1.74, 2.7.1.76
   ATP + Deoxyadenosine <=> ADP + DAMP + H+  (cytosol)
   Genes: MPN386

58. ATP:deoxyguanosine 5'-phosphotransferase (DGNSKm), EC 2.7.1.113, 2.7.1.145, 2.7.1.74
   ATP + Deoxyguanosine <=> ADP + DGMP + H+  (cytosol)
   Genes: MPN386

59. ATP:carbamate phosphotransferase (RR00106)
   ATP + CO2 + Ammonia <=> ADP + Carbamoyl phosphate + H+  (cytosol)
   Genes: MPN307

60. Ornithine carbamoyltransferase (OCBT), EC 2.1.3.3
   Carbamoyl phosphate + Ornithine <=> L-Citrulline + H+ + Phosphate  (cytosol)
   Genes: MPN306

61. orncbTx
   Carbamoyl phosphate + L Ornithine C5H13N2O2 => L-Citrulline + H+ + Phosphate  (cytosol)
   Genes: mpn306

62. Nicotinate-nucleotide adenylyltransferase (NNATr), EC 2.7.7.1, 2.7.7.18
   ATP + H+ + Nicotinate D-ribonucleotide <=> Deamino-NAD+ + Diphosphate  (cytosol)
   Genes: MPN336

63. Deamino-NAD+:ammonia ligase (AMP-forming) (IR03511)
   ATP + Deamino-NAD+ + Ammonia => AMP + NAD+ + Diphosphate  (cytosol)
   Genes: MPN562

64. MTHFD (MTHFD_1), EC 1.5.1.5
   5,10-Methylenetetrahydrofolate + NADP+ <=> H+ + 5,10-Methenyltetrahydrofolate + NADPH  (cytosol)
   Genes: MPN017

65. MTHFC (MTHFC_1), EC 1.5.1.15, 3.5.4.9
   H2O + 5,10-Methenyltetrahydrofolate <=> 10-Formyltetrahydrofolate  (cytosol)
   Genes: MPN017

66. Methionyl-tRNA formyltransferase (FMETTRS), EC 2.1.2.9
   10-Formyltetrahydrofolate + L-Methionyl-tRNA(Met) => N-Formylmethionyl-tRNA + 5,6,7,8-Tetrahydrofolate  (cytosol)
   Genes: MPN543

67. apoACP synthesis (IR09934)
   4 L-Alanyl-tRNA(Ala) + 2 L-Arginyl-tRNA(Arg) + 3 L-Asparaginyl-tRNA(Asn) + 6 L-Aspartyl-tRNA(Asp) + 199 ATP + N-Formylmethionyl-tRNA + 4 L-Glutaminyl-tRNA(Gln) + 11 L-Glutamyl-tRNA(Glu) + Glycyl-tRNA(Gly) + 199 H2O + L-Histidyl-tRNA(His) + 8 L-Isoleucyl-tRNA(Ile) + 12 L-Leucyl-tRNA(Leu) + 11 L-Lysyl-tRNA(Lys) + 3 L-Methionyl-tRNA(Met) + 5 L-Phenylalanyl-tRNA(Phe) + L-Prolyl-tRNA(Pro) + 5 L-Seryl-tRNA(Ser) + L-Threonyl-tRNA(Thr) + 5 L-Valyl-tRNA(Val) => 199 ADP + Apoprotein + 282 H+ + 199 Phosphate + 4 TRNA(Ala) + 2 TRNA(Arg) + 3 TRNA(Asn) + 6 TRNA(Asp) + 4 TRNA(Gln) + 11 TRNA(Glu) + TRNA(Gly) + TRNA(His) + 8 TRNA(Ile) + 12 TRNA(Leu) + 11 TRNA(Lys) + 4 TRNA(Met) + 5 TRNA(Phe) + TRNA(Pro) + 5 TRNA(Ser) + TRNA(Thr) + 5 TRNA(Val)  (cytosol)

68. Acyl-carrier protein synthase, proxy (ACPSYN)
   Apoprotein + CoA => Acyl carrier protein + H+ + Adenosine 3',5'-bisphosphate  (cytosol)
   Genes: MPN298

69. [acyl-carrier-protein] phosphodiesterase (ACPpds), EC 3.1.4.14
   Acyl carrier protein + H2O => Apoprotein + H+ + Pantetheine 4'-phosphate  (cytosol)
   Genes: MPN479

70. Pantetheine-phosphate adenylyltransferase (PTPATi), EC 2.7.7.3
   ATP + H+ + Pantetheine 4'-phosphate => Dephospho-CoA + Diphosphate  (cytosol)
   Genes: MPN336

71. Dephospho-CoA kinase (DPCOAK), EC 2.7.1.24
   ATP + Dephospho-CoA => ADP + CoA + H+  (cytosol)
   Genes: MPN382

72. Aas160
   Acyl carrier protein + ATP + palmitate <=> Hexadecanoate C16:0 acyl carrier protein + AMP + Diphosphate  (cytosol)
   Genes: unknown gene

73. ag3pa160
   1-hexadecanoyl-sn-glycerol 3-phosphate + Hexadecanoate C16:0 acyl carrier protein <=> Acyl carrier protein + H+ + 1,2-dihexadecanoyl-sn-glycerol 3-phosphate  (cytosol)
   Genes: MPN299

74. Aas161
   Acyl carrier protein + ATP + Hexadecenoate (n-C16:1) <=> Hexadecanoate C16:1 acyl carrier protein + AMP + Diphosphate  (cytosol)
   Genes: unknown gene

75. ag3pa161
   1-hexadec-9-enoyl-sn-glycerol 3-phosphate + Hexadecanoate C16:1 acyl carrier protein <=> Acyl carrier protein + H+ + 1,2-dihexadec-9-enoyl-sn-glycerol 3-phosphate  (cytosol)
   Genes: MPN299

76. Aas180
   Acyl carrier protein + ATP + octadecanoate <=> Octadecanoate C18:0 acyl carrier protein + AMP + Diphosphate  (cytosol)
   Genes: unknown gene

77. ag3pa180
   1-octadecanoyl-sn-glycerol 3-phosphate + Octadecanoate C18:0 acyl carrier protein <=> Acyl carrier protein + H+ + 1,2-dioctadecanoyl-sn-glycerol 3-phosphate  (cytosol)
   Genes: MPN299

78. Aas181
   Acyl carrier protein + ATP + oleic acid <=> Octadecanoate C18:1 acyl carrier protein + AMP + Diphosphate  (cytosol)
   Genes: unknown gene

79. ag3pa181
   1-octadec-9-enoyl-sn-glycerol 3-phosphate + Octadecanoate C18:1 acyl carrier protein <=> Acyl carrier protein + H+ + 1,2-dioctadec-9-enoyl-sn-glycerol 3-phosphate  (cytosol)
   Genes: MPN299

80. Aas182
   Acyl carrier protein + ATP + Linoelaidic acid (all trans C18:2) <=> Linoelaidic acid C18:2 acyl carrier protein + AMP + Diphosphate  (cytosol)
   Genes: unknown gene

81. ag3pa182
   Linoelaidic acid C18:2 acyl carrier protein + 1-acyl-glycerol-3-phosphate (n-C18:2) <=> Acyl carrier protein + H+ + 1,2-dioctadec-9-12-dienoyl-sn-glycerol 3-phosphate  (cytosol)
   Genes: MPN299

82. Aas183
   Acyl carrier protein + ATP + Gamma-linolenic acid <=> Gamma-linolenic acid acyl carrier protein + AMP + Diphosphate  (cytosol)
   Genes: unknown gene

83. ag3pa183
   Gamma-linolenic acid acyl carrier protein + 1-acyl-glycerol-3-phosphate (n-C18:3) <=> Acyl carrier protein + H+ + phosphatidic acid (n-C18:3)  (cytosol)
   Genes: MPN299

84. 1hdecg3psyn
   Hexadecanoate C16:0 acyl carrier protein + Glycerol 3-phosphate <=> 1-hexadecanoyl-sn-glycerol 3-phosphate + Acyl carrier protein + H+  (cytosol)
   Genes: MPN350

85. 1hdec9eg3psyn
   Hexadecanoate C16:1 acyl carrier protein + Glycerol 3-phosphate <=> 1-hexadec-9-enoyl-sn-glycerol 3-phosphate + Acyl carrier protein + H+  (cytosol)
   Genes: MPN350

86. 1odecg3psyn
   Octadecanoate C18:0 acyl carrier protein + Glycerol 3-phosphate <=> 1-octadecanoyl-sn-glycerol 3-phosphate + Acyl carrier protein + H+  (cytosol)
   Genes: MPN350

87. 1odec9eg3psyn
   Octadecanoate C18:1 acyl carrier protein + Glycerol 3-phosphate <=> 1-octadec-9-enoyl-sn-glycerol 3-phosphate + Acyl carrier protein + H+  (cytosol)
   Genes: MPN350

88. mag182n6syn
   Linoelaidic acid C18:2 acyl carrier protein + Glycerol 3-phosphate <=> Acyl carrier protein + 1-acyl-glycerol-3-phosphate (n-C18:2) + H+  (cytosol)
   Genes: MPN350

89. mag183syn
   Gamma-linolenic acid acyl carrier protein + Glycerol 3-phosphate <=> Acyl carrier protein + H+ + 1-acyl-glycerol-3-phosphate (n-C18:3)  (cytosol)
   Genes: MPN350

90. pa_18_3_18_3ctdlTx
   CTP + phosphatidic acid (n-C18:3) <=> CDP-diacylglycerol (n-C18:3) + Diphosphate  (cytosol)
   Genes: MPN455

91. Phosphatidylglycerol synthase (n-C18 3) (PGSA183_6_9_12)
   CDP-diacylglycerol (n-C18:3) + Glycerol 3-phosphate <=> CMP + H+ + Phosphatidylglycerophosphate (dioctadec-6-9-12-trienoyl, n-C18 3)  (cytosol)
   Genes: MPN253

92. Phosphatidylglycerol phosphate phosphatase (n-C18 3) (PGPP183_6_9_12)
   H2O + Phosphatidylglycerophosphate (dioctadec-6-9-12-trienoyl, n-C18 3) <=> Phosphatidylglycerol(20:5(5Z,8Z,11Z,14Z,17Z)/16:1(3E)) + Phosphate  (cytosol)
   Genes: unknown gene

93. Phosphatidate phosphatase (n-C18 3) (PAPA183_6_9_12)
   H2O + phosphatidic acid (n-C18:3) <=> 1,2-Diacyl-sn-glycerol (dioctadec-6-9-12-trienoyl, n-C18 3) + Phosphate  (cytosol)
   Genes: MPN637

94. mgdg183_6_9_12syn
   1,2-Diacyl-sn-glycerol (dioctadec-6-9-12-trienoyl, n-C18 3) + UDPglucose <=> H+ + 1,2-Diacyl-3-beta-D-galactosyl-sn-glycerol (n-C18 3) + UDP  (cytosol)
   Genes: MPN483

95. dgdg205n31619Zsyn
   1,2-Diacyl-3-beta-D-galactosyl-sn-glycerol (n-C18 3) + UDPglucose <=> Digalactosyl-diacylglycerol(20:5(5Z,8Z,11Z,14Z,17Z)/16:1(9Z)) + H+ + UDP  (cytosol)
   Genes: MPN483

96. 3glc12dgr183syn
   Digalactosyl-diacylglycerol(20:5(5Z,8Z,11Z,14Z,17Z)/16:1(9Z)) + UDPglucose <=> ((3) glucosyl)-β-diacylglycerol(n-C18:3) + H+ + UDP  (cytosol)
   Genes: MPN483

97. 3glcgal12dgr183syn
   ((3) glucosyl)-β-diacylglycerol(n-C18:3) + UDPgalactose <=> ((1) galactosyl)-((3) glucosyl)-β-diacylglycerol(n-C18:3) + H+ + UDP  (cytosol)
   Genes: MPN483

98. 3glc2gal12dgr183syn
   ((1) galactosyl)-((3) glucosyl)-β-diacylglycerol(n-C18:3) + UDPgalactose <=> ((2) galactosyl)-((3) glucosyl)-β-diacylglycerol(n-C18:3) + H+ + UDP  (cytosol)
   Genes: MPN483

99. 3glc3gal12dgr183syn
   ((2) galactosyl)-((3) glucosyl)-β-diacylglycerol(n-C18:3) + UDPgalactose <=> ((3) galactosyl)-((3) glucosyl)-β-diacylglycerol(n-C18:3) + H+ + UDP  (cytosol)
   Genes: MPN483

100. pa182_9_12ctdlTx
   CTP + 1,2-dioctadec-9-12-dienoyl-sn-glycerol 3-phosphate <=> CDP-1,2-diacyl-sn-glycerol(18:2(9Z,12Z)/18:2(9Z,12Z)) + Diphosphate  (cytosol)
   Genes: MPN455

101. Phosphatidylglycerol synthase (n-C18 2) (PGSA182_9_12)
   CDP-1,2-diacyl-sn-glycerol(18:2(9Z,12Z)/18:2(9Z,12Z)) + Glycerol 3-phosphate <=> CMP + H+ + Phosphatidylglycerophosphate (dioctadec-9-12-dienoyl, n-C18 2)  (cytosol)
   Genes: MPN253

102. Phosphatidylglycerol phosphate phosphatase (n-C18 2) (PGPP182_9_12)
   H2O + Phosphatidylglycerophosphate (dioctadec-9-12-dienoyl, n-C18 2) <=> phosphatidylglycerol (n-C18:2) + Phosphate  (cytosol)
   Genes: unknown gene

103. Phosphatidate phosphatase (n-C18 2) (PAPA182_9_12)
   H2O + 1,2-dioctadec-9-12-dienoyl-sn-glycerol 3-phosphate <=> 1,2-Diacyl-sn-glycerol (dioctadec-9-12-dienoyl, n-C18 2) + Phosphate  (cytosol)
   Genes: MPN637

104. mgdg182_9_12syn
   1,2-Diacyl-sn-glycerol (dioctadec-9-12-dienoyl, n-C18 2) + UDPglucose <=> H+ + 1,2-Diacyl-3-beta-D-galactosyl-sn-glycerol (n-C18 2) + UDP  (cytosol)
   Genes: MPN483

105. 2glc12dgr182syn
   1,2-Diacyl-3-beta-D-galactosyl-sn-glycerol (n-C18 2) + UDPglucose <=> ((2) glucosyl)-β-diacylglycerol(n-C18:2) + H+ + UDP  (cytosol)
   Genes: MPN483

106. 3glc12dgr182syn
   ((2) glucosyl)-β-diacylglycerol(n-C18:2) + UDPglucose <=> ((3) glucosyl)-β-diacylglycerol(n-C18:2) + H+ + UDP  (cytosol)
   Genes: MPN483

107. 3glcgal12dgr182syn
   ((3) glucosyl)-β-diacylglycerol(n-C18:2) + UDPgalactose <=> ((1) galactosyl)-((3) glucosyl)-β-diacylglycerol(n-C18:2) + H+ + UDP  (cytosol)
   Genes: MPN483

108. 3glc2gal12dgr182syn
   ((1) galactosyl)-((3) glucosyl)-β-diacylglycerol(n-C18:2) + UDPgalactose <=> ((2) galactosyl)-((3) glucosyl)-β-diacylglycerol(n-C18:2) + H+ + UDP  (cytosol)
   Genes: MPN483

109. 3glc3gal12dgr182syn
   ((2) galactosyl)-((3) glucosyl)-β-diacylglycerol(n-C18:2) + UDPgalactose <=> ((3) galactosyl)-((3) glucosyl)-β-diacylglycerol(n-C18:2) + H+ + UDP  (cytosol)
   Genes: MPN483

110. pa181_9ctdlTx
   CTP + 1,2-dioctadec-9-enoyl-sn-glycerol 3-phosphate <=> CDP-1,2-dioctadec-9-enoylglycerol + Diphosphate  (cytosol)
   Genes: MPN455

111. Phosphatidylglycerol synthase (n-C18 1) (PGSA181_9)
   CDP-1,2-dioctadec-9-enoylglycerol + Glycerol 3-phosphate <=> CMP + H+ + Phosphatidylglycerophosphate (dioctadec-9-enoyl, n-C18 1)  (cytosol)
   Genes: MPN253

112. Phosphatidylglycerol phosphate phosphatase (n-C18 1) (PGPP181_9)
   H2O + Phosphatidylglycerophosphate (dioctadec-9-enoyl, n-C18 1) <=> Phosphatidylglycerol (dioctadec-11-enoyl, n-C18:1) + Phosphate  (cytosol)
   Genes: unknown gene

113. Phosphatidate phosphatase (n-C18 1) (PAPA181_9)
   H2O + 1,2-dioctadec-9-enoyl-sn-glycerol 3-phosphate <=> 1,2-Diacyl-sn-glycerol (dioctadec-9-enoyl, n-C18 1) + Phosphate  (cytosol)
   Genes: MPN637

114. mgdg181_9syn
   1,2-Diacyl-sn-glycerol (dioctadec-9-enoyl, n-C18 1) + UDPglucose <=> H+ + 1,2-Diacyl-3-beta-D-galactosyl-sn-glycerol (n-C18 1) + UDP  (cytosol)
   Genes: MPN483

115. 2glc12dgr181syn
   1,2-Diacyl-3-beta-D-galactosyl-sn-glycerol (n-C18 1) + UDPglucose <=> ((2) glucosyl)-β-diacylglycerol(n-C18:1) + H+ + UDP  (cytosol)
   Genes: MPN483

116. 3glc12dgr181syn
   ((2) glucosyl)-β-diacylglycerol(n-C18:1) + UDPglucose <=> ((3) glucosyl)-β-diacylglycerol(n-C18:1) + H+ + UDP  (cytosol)

117. 3glcgal12dgr181syn
   ((3) glucosyl)-β-diacylglycerol(n-C18:1) + UDPgalactose <=> ((1) galactosyl)-((3) glucosyl)-β-diacylglycerol(n-C18:1) + H+ + UDP  (cytosol)
   Genes: MPN483

118. 3glc2gal12dgr181syn
   ((1) galactosyl)-((3) glucosyl)-β-diacylglycerol(n-C18:1) + UDPgalactose <=> ((2) galactosyl)-((3) glucosyl)-β-diacylglycerol(n-C18:1) + H+ + UDP  (cytosol)
   Genes: MPN483

119. 3glc3gal12dgr181syn
   ((2) galactosyl)-((3) glucosyl)-β-diacylglycerol(n-C18:1) + UDPgalactose <=> ((3) galactosyl)-((3) glucosyl)-β-diacylglycerol(n-C18:1) + H+ + UDP  (cytosol)
   Genes: MPN483

120. pa180ctdlTx
   CTP + 1,2-dioctadecanoyl-sn-glycerol 3-phosphate <=> CDP-1,2-dioctadecanoylglycerol + Diphosphate  (cytosol)
   Genes: MPN455

121. Phosphatidylglycerol synthase (n-C18:0) (PGSA180), EC 2.7.8.5
   CDP-1,2-dioctadecanoylglycerol + Glycerol 3-phosphate <=> CMP + H+ + Phosphatidylglycerophosphate (dioctadecanoyl, n-C18:0)  (cytosol)
   Genes: MPN253

122. Phosphatidylglycerol phosphate phosphatase (n-C18:0) (PGPP180), EC 3.1.3.27
   H2O + Phosphatidylglycerophosphate (dioctadecanoyl, n-C18:0) <=> Phosphatidylglycerol (dioctadecanoyl, n-C18:0) + Phosphate  (cytosol)
   Genes: unknown gene

123. Phosphatidate phosphatase (n-C18:0) (PAPA180)
   H2O + 1,2-dioctadecanoyl-sn-glycerol 3-phosphate <=> 1,2-Diacyl-sn-glycerol (dioctadecanoyl, n-C18:0) + Phosphate  (cytosol)
   Genes: MPN637

124. mgdg180syn
   1,2-Diacyl-sn-glycerol (dioctadecanoyl, n-C18:0) + UDPglucose <=> H+ + 1,2-Diacyl-3-beta-D-galactosyl-sn-glycerol (n-C18 0) + UDP  (cytosol)
   Genes: MPN483

125. 2glc12dgr180syn
   1,2-Diacyl-3-beta-D-galactosyl-sn-glycerol (n-C18 0) + UDPglucose <=> ((2) glucosyl)-β-diacylglycerol(n-C18:0) + H+ + UDP  (cytosol)
   Genes: MPN483

126. 3glc12dgr180syn
   ((2) glucosyl)-β-diacylglycerol(n-C18:0) + UDPglucose <=> ((3) glucosyl)-β-diacylglycerol(n-C18:0) + H+ + UDP  (cytosol)
   Genes: MPN483

127. 3glcgal12dgr180syn
   ((3) glucosyl)-β-diacylglycerol(n-C18:0) + UDPgalactose <=> ((1) galactosyl)-((3) glucosyl)-β-diacylglycerol(n-C18:0) + H+ + UDP  (cytosol)
   Genes: MPN483

128. 3glc2gal12dgr180syn
   ((1) galactosyl)-((3) glucosyl)-β-diacylglycerol(n-C18:0) + UDPgalactose <=> ((2) galactosyl)-((3) glucosyl)-β-diacylglycerol(n-C18:0) + H+ + UDP  (cytosol)
   Genes: MPN483

129. 3glc3gal12dgr180syn
   ((2) galactosyl)-((3) glucosyl)-β-diacylglycerol(n-C18:0) + UDPgalactose <=> ((3) galactosyl)-((3) glucosyl)-β-diacylglycerol(n-C18:0) + H+ + UDP  (cytosol)
   Genes: MPN483